Pathway figure: Tumour necrosis factor related apoptosis inducing ligand (TRAIL) receptor signalling
Paper: Following the TRAIL from hepatitis C virus and alcohol to fatty liver. S C Afford, et al. Gut. 2005 Nov;54(11):1518-1520. PMC1774725, Figure 1
Possible Homo sapiens genes, matched automatically to the figure's text: FADD, TRADD, TRAF2

Caption: Tumour necrosis factor related apoptosis inducing ligand (TRAIL) receptor signalling. Schematic diagram showing the major intracellular signalling pathways activated following TRAIL ligation of its membrane bound receptors. For TRAIL receptors 1 and 2 (TRAIL-R1 and TRAIL-R2) the dominant pathway is initiation of apoptosis. However, the ability to activate nuclear factor κB (NFκB) and c-Jun may modulate the outcome by inducing expression of both antiapoptotic and proapoptotic signals. Current evidence suggests that TRAIL-R4 may be able to activate NFκB, providing a mechanism by which it could antagonise the proapoptotic effects of TRAIL-R2 activation (adapted from Kimberley and Screaton and MacFarlane).
